Pathway: hydrogen sulfide biosynthesis
Organism: Pelotomaculum thermopropionicum (strain DSM 13744 / JCM 10971 / SI)

Class: Sulfur metabolism

Sub-pathway: sulfite from sulfate
Step 1 of 3: Sulfate adenylyltransferase, gene sat (PTH_0241), UniProt A5D5R7, EC 2.7.7.4
  sulfate + ATP + H(+) = adenosine 5'-phosphosulfate + diphosphate [RHEA:18133]
  Evidence for the pathway: by sequence model
